IKBKG mutation
KEGG variant 8517v2, Homo sapiens
Type: Gain of function
Gene: IKBKG  NF-kappa-B essential modulator isoform a

## Variations
* E391Ter; ClinVar: 11453; dbSNP: rs137853324

## Networks
* TNF signaling (nt06516)

## Diseases
* Osteoporosis, lymphedema, anhydrotic ectodermal dysplasia with immunodeficiency (OLEDAID) (H00540)

## References
* Zilberman-Rudenko J et al. Recruitment of A20 by the C-terminal domain of NEMO suppresses NF-kappaB activation and autoinflammatory disease. Proc Natl Acad Sci U S A 113:1612-7 (2016) PMID:26802121
* Maubach G et al. NEMO Links Nuclear Factor-kappaB to Human Diseases: (Trends Mol Med. 23, 1138-1155; 2017). Trends Mol Med 24:654 (2018) PMID:29456080
